2-Formaminobenzoylacetate (cpd03465) in ModelSEED biochemistry

formula C10H8NO4, charge -1, mass 206.0; SMILES O=CNc1ccccc1C(=O)CC(=O)[O-]; InChIKey ZGQVEYFFYPOUKD-UHFFFAOYSA-M

KEGG C05835

Formed in:
- Anthranilate => 2-Formaminobenzoylacetate (rxn00732)
- O2 + Indoleacetate => 2-Formaminobenzoylacetate (rxn02223, EC 1.13.11.-)